Kinetic measurements of one enzymatic reaction
Candida intermedia: aldehyde reductase (EC 1.1.1.21). Source: Multiple forms of xylose reductase in Candida intermedia: comparison of their functional properties using quantitative structure-activity relationships, steady-state kinetic analysis, and pH studies (PMID 14690376).
  - forward direction; rate law Michaelis-Menten; pH 7, 25 °C; kcat/Km(D-Galactose) 6.27e+05 M^-1 s^-1, kcat 9.4 s^-1, concentration(NADH) 0.00022 M, Km(D-Galactose) 1.5e-05 M
Candida tenuis: aldehyde reductase (EC 1.1.1.21).
  - forward direction; rate law Michaelis-Menten; recombinant; pH 7, 25 °C; kcat 10.9 s^-1, kcat/Km(D-Galactose) 52 M^-1 s^-1
Oryctolagus cuniculus: L-iditol 2-dehydrogenase (EC 1.1.1.14). Source: Effects of elevated glucose concentrations on the metabolism of the aortic wall (PMID 4640951).
  - reverse direction; tissue aorta; pH 9.6, 30 °C; Km(Galactitol) 0.098 M, concentration(NAD+) 0.003 M

Reaction: NADH + H+ + D-Galactose <-> NAD+ + Galactitol (SABIO-RK)